A KEGG ortholog group

The ortholog described above: MFS transporter, FLVCR family, MFS-domain-containing protein 7
KEGG ortholog K12306
Symbol: MSFD7, SLC49A4

Genes in model organisms:
  Homo sapiens (human): SLC49A3
  Caenorhabditis elegans (nematode): B0416.5, C05G5.1, C42C1.8
  Rattus norvegicus (rat): Slc49a3
